Curated chemical-gene interactions, Comparative Toxicogenomics Database
Organism: organism not stated

The compound results in increased activity of:
- EGR1 (PMID 8526880)

The compound results in increased expression of mRNA:
- TH (PMID 18950629)

Interactions in context:
- the compound binds to and results in increased activity of CNR1 protein (PMID 17220914, 19237169, 21029743)
- the compound binds to and results in increased activity of CNR2 protein (PMID 17220914, 19237169)
- herbimycin inhibits the reaction [the compound results in increased activity of EGR1] (PMID 8526880)
- 2-(2-amino-3-methoxyphenyl)-4H-1-benzopyran-4-one affects the reaction [the compound results in increased expression of TH mRNA] (PMID 18950629)
- 2-(4-morpholinyl)-8-phenyl-4H-1-benzopyran-4-one inhibits the reaction [the compound results in increased expression of TH mRNA] (PMID 18950629)
- pyrazolanthrone inhibits the reaction [the compound results in increased expression of TH mRNA] (PMID 18950629)
- U 0126 affects the reaction [the compound results in increased expression of TH mRNA] (PMID 18950629)
- Wortmannin inhibits the reaction [the compound results in increased expression of TH mRNA] (PMID 18950629)

Effects on cell and tissue processes:
- the compound inhibits the reaction [OMDM-2 cpd results in decreased social behavior] (PMID 29169961)

Compound: 3-(2-hydroxy-4-(1,1-dimethylheptyl)phenyl)-4-(3-hydroxypropyl)cyclohexanol (MeSH C054649)
